MNXR163260: Transport of ValVal, Extracellular

Reaction: PMF (MNXM01) [side 1] + Valyl-Valine (MNXM744982) [side 1] = PMF (MNXM01) [side 2] + Valyl-Valine (MNXM744982) [side 2]
Mass and charge balanced. Transport between compartments.
Compounds:
- PMF (MNXM01; mnx:PMF), H, charge 1, SMILES [H+]
- Valyl-Valine (MNXM744982; biggM:valval), C10H20N2O3, charge 0, SMILES CC(C)[C@H](NC(=O)[C@H](N)C(C)C)C(=O)O

The same reaction in each source database:
- BiGG VALVALt (Transport of ValVal, Extracellular): H+ [cytosol] + Valyl-Valine [cytosol] = H+ [extracellular] + Valyl-Valine [extracellular]
- VMH VALVALt: h [extracellular] + Valyl-Valine [extracellular] => h [cytosol] + Valyl-Valine [cytosol]
